Curated chemical-gene interactions, Comparative Toxicogenomics Database
Organism: Sus scrofa

Effects on cell and tissue processes:
- [deoxynivalenol affects regulation of cellular metabolic process] which results in increased abundance of the compound, in Intestinal Mucosa, Cell Line (PMID 35307453)

Compound: Uridine Diphosphate Galactose (MeSH D014531)
